Possible Homo sapiens genes, matched automatically to the figure's text: FAS, BAX, BAD, BID, ENDOG, CAD

Caption: Mitochondria-dependent pathways of apoptosis in cerebral ischemia and reperfusion. After cerebral ischemia, various pathways, such as the death receptor pathway, p53 pathway, c-Jun N-terminal kinase (JNK) pathway, PI3-K pathway, and the MAPK pathway are activated. Most signaling pathways induce apoptosis with the help of pro-apoptotic proteins, such as cytochrome c, Endo G, AIF and Smac, which are stored in mitochondria.
Paper: Mitochondrial and apoptotic neuronal death signaling pathways in cerebral ischemia. Kuniyasu Niizuma, et al. Biochim Biophys Acta. ;1802(1):92-99. PMC2790539, F1
Pathway figure: Apoptosis in cerebral ischemia and reperfusion
